Reaction: H(+) + ADP + 7-cyano-7-carbaguanine + phosphate + H2O = ATP + NH4(+) + 7-carboxy-7-carbaguanine
Mass and charge balanced.

The same reaction in each source database:
- BiGG: ADP C10H12N5O10P2 + H+ + H2O H2O + Phosphate + 7-cyano-7-carbaguanine = ATP C10H12N5O13P3 + 7-deaza-7-carboxyguanine + Ammonium
- KEGG: 7-Carboxy-7-carbaguanine + Ammonia + ATP <=> 7-Cyano-7-carbaguanine + ADP + Orthophosphate + H2O
- MetaCyc: 7-carboxy-7-deazaguanine + ammonium + ATP => H+ + preQ0 + ADP + phosphate + H2O
- Rhea: 7-carboxy-7-carbaguanine + NH4(+) + 2 ATP = 7-cyano-7-carbaguanine + 2 AMP + 2 diphosphate + 2 H(+)
- ModelSEED: ATP + NH3 + 7-Carboxy-7-carbaguanine = H2O + ADP + Phosphate + H+ + 7-Cyano-7-deazaguanine
- ModelSEED: ATP + NH4+ + 7-Carboxy-7-carbaguanine = H2O + ADP + Phosphate + H+ + 7-Cyano-7-deazaguanine

Names: 7-cyano-7-carbaguanine synthase; 7-carboxy-7-carbaguanine:ammonia ligase (ADP-forming); 7-cyano-7-deazaguanine synthase; QueC; R09978; preQ(0) synthase
EC numbers: 6.3.4.20 (7-cyano-7-deazaguanine synthase)
Source identifiers: BiGG CCGS, KEGG R09978, MetaCyc RXN-12093, Rhea 27982, ModelSEED rxn16824, ModelSEED rxn47771
MetaNetX MNXR173887
